Organism: Homo sapiens
Source: DisGeNet, disease

Members (56):
- AP1S3, APOE, CARD14, CARM1, CAT, CP, CRP, CSF2, CSMD1, CYP2S1, ERAP1, FBXL19, GJB2, HCAR2, HLA-C, IFIH1, IFNLR1, IL12B, IL13, IL1B, IL23A, IL23R, IL36RN, IL4, IL6, LCE3B, LCE3C, LCE3D, MKI67, NFKBIA, NOS2, PCNA, PPARG, PTTG1, REL, REN, RIGI, RNF114, RUNX3, S100A7, SERPINB8, SOD2, STAT3, TAGAP, TGFA, TNF, TNFAIP3, TNIP1, TP53, TRAF3IP2
- TYK2, VEGFA, VNN1, VNN2, ZC3H12C, ZNF816

Category: Pustulosis of Palms and Soles